interleukin 1 receptor accessory protein-like
KEGG ortholog K05170
Symbol: IL1RAPL, IL1R8_9

Pathways
IgSF CAM signaling (map04517)

Diseases
X-linked intellectual developmental disorder (H00480)

Functional classification
KEGG Orthology (KO) > Brite Hierarchies > Protein families: genetic information processing > Membrane trafficking
KEGG Orthology (KO) > Brite Hierarchies > Protein families: signaling and cellular processes > Cytokine receptors
Membrane trafficking > Exocytosis > Calcium ion-dependent exocytosis > Others
Cytokine receptors > Interleukin receptor families > IL1 receptor family

Genes in model organisms
Homo sapiens (human): IL1RAPL1, IL1RAPL2
Mus musculus (house mouse): Il1rapl1, Il1rapl2
Rattus norvegicus (rat): Il1rapl2, Il1rapl1
Danio rerio (zebrafish): il1rapl2, il1rapl1b, il1rapl1a

References
Yoshida T and Mishina M. Zebrafish orthologue of mental retardation protein IL1RAPL1 regulates presynaptic differentiation. Mol Cell Neurosci 39:218-28 (2008) doi:10.1016/j.mcn.2008.06.013
O'Neill LA. The interleukin-1 receptor/Toll-like receptor superfamily: 10 years of progress. Immunol Rev 226:10-8 (2008) doi:10.1111/j.1600-065X.2008.00701.x
